Relations of Homo sapiens ABCA5 in Comparative Toxicogenomics Database, through Pathway Commons
This database curates links between chemicals and genes. Its gene-to-gene pairs are inferred by rule, often only because both genes are linked to the same chemical, so the cited papers may not show a direct effect.

ABCA5 has its expression controlled by NOG [PMID 27188386].
ABCA5 is affected by 17beta-hydroxy-5alpha-androstan-3-one [PMID 29581250]; 2,3,7,8-tetrachlorodibenzodioxine [PMID 20106945, 21632981, 22574217, 32109520]; Arsenic [PMID 25304211]; Copper [PMID 20971185]; Docetaxel [PMID 19944135]; Manganese [PMID 17175027]; N(alpha)-methyl-L-tryptophan [PMID 31054353]; N-acetyl-L-cysteine [PMID 31004932]; Vincristine [PMID 19944135]; acrolein [PMID 32699268]; aflatoxin B1 [PMID 22100608, 27153756]; all-trans-retinoic acid [PMID 21934132]; alpha-pinene [PMID 32699268]; arsenite(3-) [PMID 23974009]; benzo[a]pyrene [PMID 21632981, 27901495, 30453624]; birabresib [PMID 35486664]; bisphenol A [PMID 25181051, 30816183, 32528016, 33670352, 34947998]; clorgyline [PMID 19691856]; copper(II) sulfate [PMID 16283523]; cyclosporin A [PMID 20106945, 21632981, 25562108]; dorsomorphin [PMID 27188386]; doxorubicin [PMID 25529476, 29803840]; entinostat [PMID 26272509, 27188386]; fonofos [PMID 22847954]; gallic acid [PMID 34408198].
ABCA5 is affected by manganese(II) chloride [PMID 17175027]; methylmercury chloride [PMID 23179753, 26272509, 28001369]; nickel sulfate [PMID 22714537]; ozone [PMID 32699268]; paclitaxel [PMID 20737486]; panobinostat [PMID 26272509, 27188386]; parathion [PMID 22847954]; quercetin [PMID 21632981]; sodium arsenite [PMID 28595984, 29361514, 31004932, 34032870]; terbufos [PMID 22847954]; trichostatin A [PMID 24935251, 26272509, 27188386]; valproic acid [PMID 23179753, 24383497, 25979313, 26272509, 27188386, 28001369]; volatile organic compound [PMID 32699268].